Possible Homo sapiens genes, matched automatically to the figure's text: TLR9, TLR2, TLR4, TOLLIP

Caption: TLRs are involved in regulation of Mycobacterium tuberculosis (MTB)-induced production of proinflammatory cytokines. Stimulation with MTB [], lipoarabinomannan [] or 19 kDa lipoprotein from MTB [] causes formation of TLR1/TLR2 heterodimer [,], inducing clustering of lipid rafts through interaction with protein kinase C ζ (PKCζ) and subsequent ROS formation []. Accumulation of ROS activates mitogen-activated protein kinases (MAPKs) [,], which promotes expression and secretion of proinflammatory cytokines via activation of NF-κB signaling pathway [,,]. The class A scavenger receptor macrophage receptor with collagenous structure (MARCO) tethers trehalose 6,6’-dimycolate (TDM/cord factor) that is the predominant cell wall glycolipid of MTB to the macrophages to activate TLR2 []. Toll-interacting protein (TOLLIP) negatively regulates TLR2- and TLR4-mediated production of proinflammatory cytokines []. MTB stimulation activates TLR4 [,], which facilitates NF-κB-dependent production of proinflammatory cytokines []. TLR4 expression is negatively controlled by some microRNAs, including MiR-21-5p [], MiR-708-5p [] and MiR-1178 []. TLR9 cooperates with TLR2 to promote generation of proinflammatory cytokines [].
Paper: The Roles of Inflammasomes in Host Defense against Mycobacterium tuberculosis. Jialu Ma, et al. Pathogens. 2021 Feb;10(2):120. PMC7911501, Figure 1
Pathway figure: TLRs are involved in regulation of Mycobacterium tuberculosis (MTB)-induced production of proinflammatory cytokines
